Reaction: ATP + L-Homoserine methyl ester <-> ADP + O-Phospho-L-homoserine methyl ester (SABIO-RK)

Escherichia coli: homoserine kinase (EC 2.7.1.39), thrB (P00547). Source: Substrate specificity and identification of functional groups of homoserine kinase from Escherichia coli (PMID 8973190).
  L-Homoserine methyl ester + ATP => O-Phospho-L-homoserine methyl ester + ADP; rate law Michaelis-Menten; recombinant; 30 °C; concentration(ATP) 0.002 M, kcat 14.7 ± 2.6 s^-1, Km(L-Homoserine methyl ester) 0.0049 ± 0.002 M, kcat/Km(L-Homoserine methyl ester) 3000 ± 600 M^-1 s^-1
  L-Homoserine methyl ester + ATP => O-Phospho-L-homoserine methyl ester + ADP
  ATP + L-Homoserine methyl ester => O-Phospho-L-homoserine methyl ester + ADP